Isopentenyl diphosphate biosynthesis via DXP pathway in Desulforamulus reducens (strain ATCC BAA-1160 / DSM 100696 / MI-1) (Desulfotomaculum reducens)

Class: Isoprenoid biosynthesis

Sub-pathway: isopentenyl diphosphate from 1-deoxy-D-xylulose 5-phosphate
Step 1 of 6: 1-deoxy-D-xylulose 5-phosphate reductoisomerase, gene dxr (Dred_1970), UniProt A4J5Y5, EC 1.1.1.267
  1-deoxy-D-xylulose 5-phosphate + NADPH + H(+) => 2-C-methyl-D-erythritol 4-phosphate + NADP(+) [RHEA:13717]
  Cofactors: Mg(2+), Mn(2+)
  Function: Catalyzes the NADPH-dependent rearrangement and reduction of 1-deoxy-D-xylulose-5-phosphate (DXP) to 2-C-methyl-D-erythritol 4-phosphate (MEP).
  Evidence for the pathway: by sequence model
Step 2 of 6: 2-C-methyl-D-erythritol 4-phosphate cytidylyltransferase, gene ispD (Dred_0187), UniProt A4J0Y3, EC 2.7.7.60
  2-C-methyl-D-erythritol 4-phosphate + CTP + H(+) = 4-CDP-2-C-methyl-D-erythritol + diphosphate [RHEA:13429]
  Evidence for the pathway: by sequence model
Step 3 of 6: 4-diphosphocytidyl-2-C-methyl-D-erythritol kinase, gene ispE (Dred_0094), UniProt A4J0P1, EC 2.7.1.148
  4-CDP-2-C-methyl-D-erythritol + ATP = 4-CDP-2-C-methyl-D-erythritol 2-phosphate + ADP + H(+) [RHEA:18437]
  Evidence for the pathway: by sequence model
Step 4 of 6: 2-C-methyl-D-erythritol 2,4-cyclodiphosphate synthase, gene ispF (Dred_0188), UniProt A4J0Y4, EC 4.6.1.12
  4-CDP-2-C-methyl-D-erythritol 2-phosphate = 2-C-methyl-D-erythritol 2,4-cyclic diphosphate + CMP [RHEA:23864]
  Cofactors: a divalent metal cation
  Evidence for the pathway: by sequence model
